Pathways of nucleic acid metabolism and innate immune sensing (SBML model, repository wikipathways/sr24-curation)
Converted automatically from a diagram. The converter did not recognize some arrows, so a reaction below may stand for an inhibition or another kind of link.

Cytosolic DNA and RNA can lead to innate immune sensing via three paths. DNA is sensed by cGAS, which activates STING. RNA is sensed by MDA5 and RIG-I, which activates MAVS. An activation of STING or MAVS lead to phosphorylation of IFR3, which triggers innate immune responses.
This pathway was inspired by Chapter 14 of the 5th edition of the book of Blau (in press).
[-:-] Unknown node in line: Anchor [-:-] Unknown node in line: Anchor [LINE:id7e4e901f] Don't know how to merge interactions [TRANSCRIPTION_TRANSLATION:id28463d3b] Invalid interaction type. [STIMULATION:f413f] Invalid interaction type. [TRANSCRIPTION_TRANSLATION:idd45ff29e] Invalid interaction type. [STIMULATION:ba725] Invalid interaction type. [TRANSCRIPTION_TRANSLATION:fdacc] Invalid interaction type. [TRANSCRIPTION_TRANSLATION:df6a1] Invalid interaction type. [TRANSCRIPTION_TRANSLATION:id3b4d59a9] Invalid interaction type. [STIMULATION:idab62fb7b] Invalid interaction type. [LINE:id3d85da4c] Invalid interaction type. [TRANSCRIPTION_TRANSLATION:idc12ee2d5] Invalid interaction type. [STIMULATION:ida930645] Invalid interaction type. [TRANSCRIPTION_TRANSLATION:idbbf5b0dd] Invalid interaction type. [STIMULATION:idc52f8c77] Invalid interaction type. [TRANSCRIPTION_TRANSLATION:id658e2ed4] Invalid interaction type. [STIMULATION:a4121] Invalid interaction type. [STIMULATION:idc9dfed8a] Invalid interaction type. [STIMULATION:id31c220f4] Invalid interaction type. [MODIFICATION:ideda7de2a] Invalid interaction type. [TRANSCRIPTION_TRANSLATION:b7745] Invalid interaction type. [STIMULATION:id5dfa49c3] Invalid interaction type. [STIMULATION:idbc2596a0] Interaction edge is invalid (one end is not connected). [MODIFICATION:idd8486ba5] Invalid interaction type "MODIFICATION" as an output from reaction. [Label:cd31a] Label cannot be part of reaction. Tranforming to Unknown [Label:ede18] Label cannot be part of reaction. Tranforming to Unknown [:a9111] Rotation of objects is not supported. Rotation=2.330908323341914 [State:bb1df] structural state for Rna is not supported. [State:caf56] structural state for Rna is not supported. [State:e9f19] structural state for Rna is not supported. [State:fe70e] structural state for Rna is not supported. [State:bbbf1] structural state for Rna is not supported. [State:e5f33] structural state for Rna is not supported. [HeterodimerAssociationReaction:id61811f11] Reaction should contain at least 2 reactants. GraphId: id61811f11 [HeterodimerAssociationReaction:b6010] Reaction should contain at least 2 reactants. GraphId: b6010 [HeterodimerAssociationReaction:idaffa35d6] Reaction should contain at least 2 reactants. GraphId: idaffa35d6 [HeterodimerAssociationReaction:ida8bbcb3c] Reaction should contain at least 2 reactants. GraphId: ida8bbcb3c [HeterodimerAssociationReaction:d980b] Reaction should contain at least 2 reactants. GraphId: d980b [HeterodimerAssociationReaction:id71c25215] Reaction should contain at least 2 reactants. GraphId: id71c25215 [PositiveInfluenceReaction:ideda7de2a] Reaction should contain only one reactant and one product.

Compartments: Lysosome

"A lysosome is a membrane-bound cell organelle that contains digestive enzymes. Lysosomes are involved with various cell processes. They break down excess or worn-out cell parts." SOURCE: [https://www.genome.gov/genetics-glossary/Lysosome] (size 1); Ribonucleotide excision repair (size 1); Nucleus (size 1); default (size 1)

Species
- TREX1 [Ribonucleotide excision repair]: symbol species_0; initial 0; UniProt Q9NSU2 TREX1. Cytosolic deoxyribonuclease anchored in the outer nuclear membrane. A lack of TREX1 causes DNA accumulation, both within the nucleus and the cytosol.
- DNA sensing pathway led by cGAS [Nucleus]: symbol species_1; initial 0
- ssDNA [Ribonucleotide excision repair]: symbol species_2; initial 0. single-stranded DNA
- RIG-I [Nucleus]: symbol species_3; initial 0; UniProt O95786 RIGI. cytosolic RNA sensor Activating mutations in RIG-I and MDA5 increase receptor affinity resulting in constitutive type I IFN signaling.
- DDX58 [Nucleus]: symbol species_4; initial 0; Ensembl ENSG00000107201
- ssDNA [Nucleus]: symbol species_5; initial 0. single-stranded DNA
- RNase L [Nucleus]: symbol species_6; initial 0; UniProt Q05823 RNASEL
- RNase H2
subunit C [default]: symbol species_7; initial 0; UniProt Q8TDP1 RNASEH2C. Noncatalytic subunit
- RNase H2
subunit A [default]: symbol species_8; initial 0; UniProt O75792 RNASEH2A. Catalytic subunit
- dN [Ribonucleotide excision repair]: symbol species_9; initial 0; CHEBI:18274
- IRF3 [Nucleus]: symbol species_10; initial 0; UniProt Q14653 IRF3
- MAVS [Nucleus]: symbol species_11; initial 0; UniProt Q7Z434 MAVS. mitochondrial antiviral signaling (MAVS)
- mRNA [Ribonucleotide excision repair]: symbol species_12; initial 0
- DNA [Ribonucleotide excision repair]: symbol species_13; initial 0
- rRNA [Lysosome

"A lysosome is a membrane-bound cell organelle that contains digestive enzymes. Lysosomes are involved with various cell processes. They break down excess or worn-out cell parts." SOURCE: [https://www.genome.gov/genetics-glossary/Lysosome]]: symbol species_14; initial 0
- Inosine [Nucleus]: symbol species_15; initial 0; CHEBI:82852
- dNTP 
pools [Ribonucleotide excision repair]: symbol species_16; initial 0; CHEBI:61560
- dsRNA [Nucleus]: symbol species_17; initial 0
- TMEM173 [Nucleus]: symbol species_18; initial 0; Ensembl ENSG00000184584. cGAS which signals via STING (encoded by TMEM173)
- RNase H2
subunit B [default]: symbol species_19; initial 0; UniProt Q5TBB1 RNASEH2B. Noncatalytic subunit
- IFNB [default]: symbol species_20; initial 0; Ensembl ENSG00000171855
- Nucleotide
excision 
repair [Ribonucleotide excision repair]: symbol species_21; initial 0. The presence of ribonucleotides in genomic DNA enhances photodimerization of adjacent pyrimidines, which are repaired by nucleotide excision repair
- e20a5 [Nucleus]: symbol species_22; initial 0
- cDNA [Nucleus]: symbol species_23; initial 0. Single-stranded complementary DNA synthesized from an RNA template by the action of RNA-dependent DNA polymerase.
- d60b6 [Ribonucleotide excision repair]: symbol species_24; initial 0
- Adenosine [Nucleus]: symbol species_25; initial 0; CHEBI:74411
- IFIH1 [Nucleus]: symbol species_26; initial 0; Ensembl ENSG00000115267
- ADAR [Nucleus]: symbol species_27; initial 0; UniProt P55265 ADAR. Catalyzes the hydrolytic deamination of adenosine to inosine in double-stranded RNA (dsRNA) referred to as A-to-I RNA editing
- DNA
replication [Ribonucleotide excision repair]: symbol species_28; initial 0
- d5dc8 [Nucleus]: symbol species_29; initial 0
- SAMHD1 [Ribonucleotide excision repair]: symbol species_30; initial 0; UniProt Q9Y3Z3 SAMHD1
- cGAS [Nucleus]: symbol species_31; initial 0; UniProt Q8N884 CGAS. DNA sensor
- RNA sensing pathways led by MDA5 and RIG-I [Nucleus]: symbol species_32; initial 0
- MDA5 [Nucleus]: symbol species_33; initial 0; UniProt Q9BYX4 IFIH1. Cytosolic RNA sensor Activating mutations in RIG-I and MDA5 increase receptor affinity resulting in constitutive type I IFN signaling.
- RNA 
degradation [Nucleus]: symbol species_34; initial 0
- Retroelement [Ribonucleotide excision repair]: symbol species_35; initial 0
- UV light [default]: symbol species_36; initial 0
- ISGs [default]: symbol species_37; initial 0; InterPro IPR000471. interferon-responsive genes
- short
dsRNA
fragments [Nucleus]: symbol species_38; initial 0
- IRF3 [Nucleus]: symbol species_39; initial 0; UniProt Q14653 IRF3
- dsDNA [Nucleus]: symbol species_40; initial 0
- OAS1 [Nucleus]: symbol species_41; initial 0; UniProt P00973 OAS1
- Type I signaling [default]: symbol species_42; initial 0
- Type II signaling [default]: symbol species_43; initial 0
- RNase T2 [Lysosome

"A lysosome is a membrane-bound cell organelle that contains digestive enzymes. Lysosomes are involved with various cell processes. They break down excess or worn-out cell parts." SOURCE: [https://www.genome.gov/genetics-glossary/Lysosome]]: symbol species_44; initial 0; UniProt O00584 RNASET2
- SAMHD1 [Nucleus]: symbol species_45; initial 0; UniProt Q9Y3Z3 SAMHD1. SAMHD1 has also ribonuclease activity, suggesting that a loss of SAMHD1 may lead to RNA accumulation.
- STING [Nucleus]: symbol species_46; initial 0; UniProt Q86WV6 STING1

Reactions
1. ida8bbcb3c: Adenosine [Nucleus] => dsRNA [Nucleus]
2. idaffa35d6: Inosine [Nucleus] => dsRNA [Nucleus]
3. fdacc (biochemical reaction): DNA [Ribonucleotide excision repair] => ssDNA [Ribonucleotide excision repair]
4. ida930645: RIG-I [Nucleus] => MAVS [Nucleus]
   Both RNA sensors, MDA5 and RIG-I signal via mitochondrial antiviral signaling (MAVS) to activate type I IFN
5. ba725: ssDNA [Nucleus] => cGAS [Nucleus]
   Within the cytosol, ssDNA metabolites with stem loops or dsDNA are sensed by the DNA sensor cGAS
6. id71c25215: short
dsRNA
fragments [Nucleus] => RIG-I [Nucleus]
   short RNA fragments that act as ligand for RIG-I
7. b7745 (biochemical reaction): mRNA [Ribonucleotide excision repair] => cDNA [Nucleus]
   Reverse transcribed
8. a4121: MDA5 [Nucleus] => MAVS [Nucleus]
   Both RNA sensors, MDA5 and RIG-I signal via mitochondrial antiviral signaling (MAVS) to activate type I IFN
9. id7e04d7bc: RNase T2 [Lysosome

"A lysosome is a membrane-bound cell organelle that contains digestive enzymes. Lysosomes are involved with various cell processes. They break down excess or worn-out cell parts." SOURCE: [https://www.genome.gov/genetics-glossary/Lysosome]] => rRNA [Lysosome

"A lysosome is a membrane-bound cell organelle that contains digestive enzymes. Lysosomes are involved with various cell processes. They break down excess or worn-out cell parts." SOURCE: [https://www.genome.gov/genetics-glossary/Lysosome]]
   RNase T2 degrades ribosomal RNA in lysosomes. A lack of RNase T2 causes RNA accumulation which may activate RNA sensors.
10. id3b4d59a9 (biochemical reaction): Retroelement [Ribonucleotide excision repair] => mRNA [Ribonucleotide excision repair]
   Transcription
11. id28463d3b (biochemical reaction): TMEM173 [Nucleus] => STING [Nucleus]
12. id5dfa49c3: IRF3 [Nucleus] (species_39) => e20a5 [Nucleus]
   activates expression of the IFNB gene and numerous interferon-responsive genes (ISG).
13. ideda7de2a: IRF3 [Nucleus] (species_10) => IRF3 [Nucleus] (species_39)
   stimulators: MAVS [Nucleus], STING [Nucleus]
   Phosphorylation of the transcription factor interferon regulatory factor 3 (IRF3)
14. d980b: TREX1 [Ribonucleotide excision repair] => cDNA [Nucleus]
   Binds ssDNA and degrades cDNA from reverse transcription of endogenous retroelements
15. idd45ff29e (biochemical reaction): DDX58 [Nucleus] => RIG-I [Nucleus]
16. id997e3eb9 (biochemical reaction): dsRNA [Nucleus] => dsRNA [Nucleus]
   catalyst: ADAR [Nucleus]
   rhea 10121
   ADAR modifies dsRNA through deamination of adenosine to inosine
17. idbd3bcc46 (biochemical reaction): dNTP 
pools [Ribonucleotide excision repair] => DNA [Ribonucleotide excision repair]
18. id61811f11: TREX1 [Ribonucleotide excision repair] => ssDNA [Nucleus]
   Binds ssDNA and degrades ssDNA derived from DNA repair
19. idc9dfed8a: dsRNA [Nucleus] => MDA5 [Nucleus]
20. id31c220f4: dNTP 
pools [Ribonucleotide excision repair] => DNA
replication [Ribonucleotide excision repair]
21. id3d85da4c: ssDNA [Ribonucleotide excision repair] <=> ssDNA [Nucleus]
22. id756b9ec7 (catalysis): ISGs [default] => d5dc8 [Nucleus]
23. ed0de (biochemical reaction): RNase L [Nucleus] => short
dsRNA
fragments [Nucleus]
   Activation of RNase L leads to formation of short RNA fragments that act as ligand for RIG-I
24. df6a1 (biochemical reaction): DNA [Ribonucleotide excision repair] => ssDNA [Ribonucleotide excision repair]
   catalyst: d60b6 [Ribonucleotide excision repair]
25. b6010: OAS1 [Nucleus] => dsRNA [Nucleus] + RNase L [Nucleus]
   Upon binding to dsRNA, OAS1 synthesizes 2′–5′-linked oligoadenylates using ATP as substrate, which in turn activate RNase L
26. idc52f8c77: cGAS [Nucleus] => STING [Nucleus]
27. idddca2baf: SAMHD1 [Nucleus] => dsRNA [Nucleus]
28. idbbf5b0dd (biochemical reaction): cDNA [Nucleus] => dsDNA [Nucleus]
29. idc12ee2d5 (biochemical reaction): IFIH1 [Nucleus] => MDA5 [Nucleus]
30. idab62fb7b: dsDNA [Nucleus] => cGAS [Nucleus]
   Within the cytosol, ssDNA metabolites with stem loops or dsDNA are sensed by the DNA sensor cGAS
31. idda676a23 (biochemical reaction): RNase L [Nucleus] => RNA 
degradation [Nucleus]
   Activation of RNase L leads to RNA degradation
32. id658e2ed4 (biochemical reaction): DNA [Ribonucleotide excision repair] => ssDNA [Ribonucleotide excision repair]
33. idf290c8fa (biochemical reaction): dNTP 
pools [Ribonucleotide excision repair] => dN [Ribonucleotide excision repair]
   catalyst: SAMHD1 [Ribonucleotide excision repair]
   rhea 46149
   SAMHD1 degrades deoxynucleoside triphosphates (dNTP)
34. f413f: dsRNA [Nucleus] => MDA5 [Nucleus]